Automatic matches of the figure's words to Homo sapiens gene names (unchecked): ST3GAL5

Caption: Structures of gangliosides and biosynthetic pathway of disialo GD1b.
Paper: Exogenous and Endogeneous Disialosyl Ganglioside GD1b Induces Apoptosis of MCF-7 Human Breast Cancer Cells. Sun-Hyung Ha, et al. Int J Mol Sci. 2016 May;17(5):652. PMC4881478, Figure 1
Pathway figure: Structures of gangliosides and biosynthetic pathway of disialo GD1b
